# Taurursodiol (USAN)
KEGG drug D11836
Also called: Tauroursodeoxycholic acid; Ursodoxicoltaurine

## Properties
  Formula: C26H45NO6S
  Exact mass: 499.2968
  Mol weight: 499.71

## Efficacy
  Neuroprotectant, Apoptosis inhibitor

## Comment
  Treatment for use in combination with sodium phenylbutyrate for ALS and other neurodegenerative diseases
  Same as: C16868

## Cross-references
  CAS: 14605-22-2
  PubChem: 433774511
  PDB-CCD: 5D5[PDBj]
